cyclo(L-tyrosyl-L-tyrosyl) synthase
Rhea reaction RHEA:46448

Enzyme classification: EC 2.3.2.21, cyclo(L-tyrosyl-L-tyrosyl) synthase
Equation: 2 L-tyrosyl-tRNA(Tyr) = cyclo(L-tyrosyl-L-tyrosyl) + 2 tRNA(Tyr)
Left side:
- 2 x L-tyrosyl-tRNA(Tyr): GENERIC:9706; reactive part 3'-(L-tyrosyl)adenylyl group (CHEBI:78536)
Right side:
- cyclo(L-tyrosyl-L-tyrosyl): CHEBI:65063; formula C18H18N2O4, charge 0; SMILES O=C1N[C@@H](Cc2ccc(O)cc2)C(=O)N[C@H]1Cc1ccc(O)cc1
- 2 x tRNA(Tyr): GENERIC:9707; reactive part AMP 3'-end residue (CHEBI:78442)
Reaction SMILES (left to right): *P(=O)([O-])OC[C@H]1O[C@@H](N2C=NC3=C2N=CN=C3N)[C@H](O)[C@@H]1OC(=O)[C@@H](N)CC1=CC=C(O)C=C1.*P(=O)([O-])OC[C@H]1O[C@@H](N2C=NC3=C2N=CN=C3N)[C@H](O)[C@@H]1OC(=O)[C@@H](N)CC1=CC=C(O)C=C1>>O=C1N[C@@H](CC2=CC=C(O)C=C2)C(=O)N[C@H]1CC1=CC=C(O)C=C1.*P(=O)([O-])OC[C@H]1O[C@@H](N2C=NC3=C(N)N=CN=C32)[C@H](O)[C@@H]1O.*P(=O)([O-])OC[C@H]1O[C@@H](N2C=NC3=C(N)N=CN=C32)[C@H](O)[C@@H]1O
Status: approved, chemically balanced.
Cross-references: MetaCyc RXN-14336; KEGG R10335

Enzymes curated in Swiss-Prot (2 proteins, 2 organisms):
- Mycobacterium tuberculosis (strain ATCC 25618 / H37Rv): Rv2275, Cyclo(L-tyrosyl-L-tyrosyl) synthase (P9WPF9; experimental; PMID:19430487)
- Mycobacterium tuberculosis (strain CDC 1551 / Oshkosh): MT2335, Cyclo(L-tyrosyl-L-tyrosyl) synthase (P9WPF8)

Literature: PMID:19430487, PMID:20852636
